Inhibition, Na+/I- symporter (NIS) leads to Impairment, Learning and memory
Key event relationship 1503, AOP-Wiki
Upstream event: Inhibition, Na+/I- symporter (NIS)
Downstream event: Impairment, Learning and memory

Taxa (evidence): rat (moderate), mouse (low), human (moderate), mammals (high), fish (high), Amphibia (moderate), Aves (moderate)
Life stages: During brain development (moderate)
Sex: Unspecific (moderate)

Part of:
- Inhibition of Na+/I- symporter (NIS) leads to learning and memory impairment (AOP 54)

Description:
NIS is a membrane protein responsible for iodide transport into the follicular cells of the thyroid, which is the first and most critical step leading to T4 biosynthesis (Dohan et al., 2000). TH synthesis is dramatically suppressed in case of NIS dysfunction or inhibition (Spitzweg and Morris, 2010; Jones et al., 1996; Tonacchera et al., 2004; De Groef et al., 2006), resulting in the decreased TH levels in the serum and consequently in the brain. Hypothyroid brain development results in severe functional impairments including ataxia, spasticity, severe mental retardation, including impairment of learning and memory.
NIS inhibition occurring as a consequence of exposure to certain pollutants has been associated with learning and memory deficits in rodents and humans (Wang et al, 2016; Jang et al, 2012; Taylor et al., 2014; Chen et al., 2014; Roze et al., 2009; van Wijk et al., 2008; Wu Y et al., 2016).

Weight of evidence:
The weight of evidence supporting an indirect linkage between the MIE, NIS inhibition, and the adverse outcome Impairment of learning and Memory is moderate.

Biological plausibility:
NIS inhibition occurring as a consequence of exposure to certain pollutants has been associated with learning and memory deficits in rodents and humans (Wang et al, 2016; Jang et al, 2012; Taylor et al., 2014; Chen et al., 2014; Roze et al., 2009; van Wijk et al., 2008).
During pre- and perinatal development, disruption of TH signaling leads to a multitude of neurological deficits. Multiple studies have shown that TH deprivation leads to defects in learning processes (for a comprehensive review, see Raymaekers and Darras, 2017). Congenital hypothyroidism has been shown to cause selective visuocognitive malfunctions, a lower IQ even in young adults (Oerbeck et al., 2003; Simic et al., 2013; Wheeler et al., 2012; Willoughby et al., 2014). On the other hand, adult-onset hyperthyroidism has been associated with a decrease in signal activity between the hippocampus and other cortical regions (Zhang et al., 2014), hyperactivity, attention deficits and changes in anxiety state (Raymaekers and Darras, 2017), which could impact learning potential.

Empirical evidence:
Some epidemiological and in vivo studies have indicated associations between NIS inhibition (e.g., as a consequence of exposure to perchlorate or other pollutants, such as BPA and BDE-47, NIS inhibitors) (Wu Y et al., 2016) and decreased cognition.
BPA exposure has been also associated with hypothyroidism (i.e., decreased of free T3 and free T4, increase of TSH plasma levels, perturbation of thyroid gland morphological structure and thyroid cell function) in humans (i.e., inverse relationships between urinary BPA and total T4 and TSH) (Meeker and Ferguson, 2011), in young rats breast-fed from mothers treated with BPA (Mahmoudi et al. 2018), and in pregnant ewes and their newborn lambs (i.e., decrease of total T4 in BPA-treated pregnant ewes and in the cord and the jugular blood of their newborns (30% decrease), and of plasma free T4 levels in the jugular blood of the newborns) (Viguié et al. 2013).
Polybrominated diphenyl ether (PBDEs) and their hydroxylated metabolites (OH-PBDEs) can bind to the serum-binding proteins transthyretin and thyroxine-binding globulin, can affect deiodinases (DI 1, 2 and 3) activity, and alter TH metabolism and excretion, leading to hypothyroidism in experimental animals (Butt et al. 2011; Marchesini et al. 2008; Meerts et al. 2000; Szabo et al. 2009; Zhou et al. 2002). Human studies also observed PBDE-associated TH disruption during pregnancy (Chevrier et al. 2010; Herbstman et al. 2008; Lin et al. 2011; Stapleton et al. 2011; Zota et al. 2011). Therefore, thyroid disruption may be a critical underlying mechanism related to the developmental neurotoxicity of PBDEs and their metabolites (Dingemans et al. 2011; Costa et al. 2008; Chen et al. 2014).
- Wang et al., 2016: in this in vivo study, pregnant Sprague-Dawley female rats were orally treated with either vehicle or BPA (0.05, 0.5, 5 or 50 mg/kg BW/day) during days 9-20 of gestation. Male offspring were tested on PND 21 with the object recognition task. BPA-exposed male offspring underwent memory and cognitive impairments: they not only spent more time (~ 43% more, at 1.5 hr after training) in exploring the familiar object at the highest dose than the control, but also displayed a significant decrease in the object recognition index (at 50 mg/kg BW/day, ~ 54% lower short term memory measured 1.5 hr after training).
- Jang et al., 2012: In this in vivo study pregnant female C57BL/6 mice (F0) were exposed to BPA (0.1-10 mg/kg) from gestation day 6 to 17, and female offspring (F2) from F1 generation mice were analysed. High-dose BPA (10 mg/kg) caused neurocognitive deficit (i.e., reduced memory retention) as shown by passive avoidance testing (~ 33% decrease vs control) in F2 mice. These results suggest that BPA exposure (NIS inhibition) in pregnant mothers could decrease hippocampal neurogenesis and cognitive function in future generations.
- Taylor et al., 2014: In this historical cohort study of 21,846 women in Cardiff, United Kingdom, and Turin, Italy, who were pregnant from 2002 to 2006, levels of urinary perchlorate (a NIS inhibitor) in the highest 10% were associated with a higher risk for having children with IQ scores in the lowest decile at age three, as described in 487 mother–child pairs in mothers who were hypothyroid/hypothyroxinemic during pregnancy.
- Chen et al., 2014: In this prospective birth cohort, maternal serum concentrations of BDE-47 and other PBDE congeners were measured in 309 women at 16 weeks of gestation, and associated with neurodevelopment in children. Importantly, BDE-47 and other chemicals, such as triclosan, triclocarban and BPA, have been reported to disturb TH homeostasis by inhibiting NIS-mediated iodide uptake and altering the expression of genes involved in TH synthesis in rat thyroid follicular FRTL-5 cells (Wu Y et al., 2016). A 10-fold increase in prenatal BDE-47 exposure was associated with a 4.5-point decrease in Full-Scale IQ and a 3.3-point increase in the hyperactivity score at age 5 years in children.
- Roze et al., 2009: Similarly, this epidemiological study assessed the level of several compounds, including BDE-47 (i.e., 2,2'-bis-(4 chlorophenyl)-1,1'-dichloroethene, pentachlorophenol (PCP), PCB-153, 4OH-CB-107, 4OH-CB-146, 4OH-CB-187, BDE-47, BDE-99, BDE-100, BDE-153, BDE-154, and hexabromocyclododecane), in 62 mothers during the 35th week of pregnancy, and possible associations with the neuropsychological level in their children at 5-6 years of age. THs were determined in umbilical cord blood. Brominated flame retardants correlated with worse fine manipulative abilities, worse attention, better coordination, better visual perception, and better behavior. Chlorinated OHCs correlated with less choreiform dyskinesia. Hydroxylated polychlorinated biphenyls correlated with worse fine manipulative abilities, better attention, and better visual perception. The wood protective agent (PCP) correlated with worse coordination, less sensory integrity, worse attention, and worse visuomotor integration.
- van Wijk et al., 2008: This in vivo study assessed the behavioural effects of perinatal and chronic hypothyroidism during development in both male and female offspring of hypothyroid rats. To induce hypothyroidism, dams and offspring were fed an iodide-poor diet and drinking water with 0.75% sodium perchlorate (NIS inhibitor). Treatment was started in dams 2 weeks prior to mating, and in pups either until the day of killing (i.e., chronic hypothyroidism) or only until weaning (i.e., perinatal hypothyroidism) to test for reversibility of the effects observed. Early neuromotor competence, as assessed in the grip test and balance beam test, was impaired by both chronic and perinatal hypothyroidism. The open field test, assessing locomotor activity, revealed hyperactive locomotor behavioural patterns in chronic hypothyroid animals only. The Morris water maze test, used to assess cognitive performance, showed that chronic hypothyroidism affected spatial memory in a negative manner. Perinatal hypothyroidism was found to impair spatial memory in female rats only. In general, the effects of chronic hypothyroidism on development were more pronounced than the effects of perinatal hypothyroidism. This suggests that the early effects of hypothyroidism on functional alterations of the developing brain may be partly reversible.
- Kosugi et al. 1998; Ferrandino et al. 2017: Three Japanese children inherited two NIS mutations (V59E and T354P) from their healthy mother and father, respectively. V59E NIS was reported to exhibit as much as 30% of the activity of wild-type NIS (Fujiwara et al. 2000). The T354P and V59E NIS mutant proteins, when expressed in COS7 cells, were both trafficked to the cell surface, but totally inactive. The three siblings displayed different degrees of mental retardation, including heavy learning and memory deficits. The oldest one was nursed for longer than the second oldest, and evinced a less severe cognitive deficit. The youngest was not nursed, and displayed a more severe cognitive deficit than either of her siblings. It was discovered that the mother was addicted to laminaria, an alga extremely rich in I− (Ferrandino et al. 2017). These studies will be also cited in support of Essentiality for KE (MIE).
- Babu et al. 2011: in this in vivo study 50-day-old female rats weighing 120–150 g were switched to a low iodine diet (LID) and given 1% KClO4 (NIS inhibitor) in drinking water for 10 days. Animals were then separated into an iodine sufficient groups (or euthyroid) and a low iodine diet (or hypothyroxinemic) group (0.005% KClO4) and kept on above diet regimen for 3 months. Based on the hormonal estimations and urinary iodine, female rats were further divided into euthyroid and hypothyroxinemic and were mated with normal males. In a separate group of age-matched female rats, hypothyroidism was induced in rats by giving MMI (0.025% wt/vol) in drinking water to the pregnant rats from gestational day 8 and continued thereafter until sacrifice of pups born to these dams (hypothyroid group).
Data showed a significant reduction in total serum T4 and T3 levels of rat pups administered with MMI compared to euthyroid controls (3-fold decrease of T3 vs ctr and 7-fold decrease of T4 at P16). Hypothyroxinemic pups (on low iodine diet and KClO4) showed a reduction in serum T4 (~ 70% decrease of T4 vs ctr) but not in T3, which was increased compared to euthyroid levels at P16 (~ 40% increase of T3 vs ctr). Even in the presence of elevated circulating T3 levels, hypothyroxinemic pups showed significantly impairment of TH responsiveness in developing rat neocortex.
Both hypothyroid (MMI) and hypothyroxinemic (KClO4) pups demonstrated a significant increase in D2 levels compared to controls (~ 11 fold in hypothyroidism, and ~ 4 fold in hypothyroxinemia). The expression of D3 mRNA was also decreased significantly (by ~ 3.3 fold in hypothyroidism and ~ 3 fold in hypothyroxinemic group compared to controls), whilst MCT8 and TH nuclear receptors α1 and β1 expression did not change. Additionally, myelin basic protein (MBP) protein levels and gene were decreased in both groups (for MBP gene: by ~ 60% and ~ 70% respectively in hypothyroidism and hypothyroxinemic groups vs Ctr). Moreover, increased number of apoptotic neurons was found evenly distributed in all the layers of the neocortex under both hypothyroxinemic and hypothyroid conditions. As stated in this study, altogether these data suggest that hypothyroxinemia induced by low iodine diet and KClO4 may lead to learning and memory impairment in this model. However, memory or cognitive tests were not assessed in this study.
- Buras et al. 2014: in this in vivo study 9-10 week old mice were administered with drinking water containing 0.05% MMI and 1% KClO4 for 4 weeks to render them hypothyroid. After 4 weeks, the hypothyroid group was further divided into 3 groups: the hypothyroid (0.05% MMI + 1% KCL04), T3 (0.05% MMI + 1% KCL04 + T3 (0.5 μg/ml) in drinking water) and T4 (0.05% MMI + 1% KCL04 + T4 (5 μg/ml) in drinking water) groups for weeks 5 and 6. T3 serum levels were decreased by ~ 40% in hypothyroid group vs Ctr, and T4 was totally depleted in hypothyroid group vs Ctr. Several tests were performed to evaluate fear-anxiety behaviour. In the elevated plus maze, the hypothyroid mice showed significantly lower distance and time in the open arms than the T3-treated group (~ 50% for both parameters) than the euthyroid controls. The hypothyroid group also showed greater distance and time in the closed arms (~ 10% and 20% more than Ctr respectively for distance and time scores) than the T3-treated group. Administration of T3 and T4 rescued these effects. Moreover, hypothyroid mice froze more than Ctr (~ 35% more) and T3 and T4 treatments reversed this effect.
- Navarro et al. 2015: in this in vivo study 0.02% MMI and 1% KClO4 were added to the drinking water in rats starting at embryonic day 10 (E10, developmental hypothyroidism) and E21 (early postnatal hypothyroidism) until day of sacrifice at PND 50. Behavior was studied using the acoustic prepulse inhibition (somatosensory attention) and the elevated plus-maze (anxiety-like assessment) tests. Total plasmatic T4 levels of both E10 (1.86 ng/ml) and E21 (1.08 ng/ml) pups were significantly lower than those of Ctr (36.29 ng/ml) pups. Total plasmatic T3 levels of E10 (0.10 ng/ml) and E21 (0.10 ng/ml) were significantly lower than in Ctr (0.45 ng/ml) pups. E10 and E21 treated pups showed abnormal laminar organization of the hippocampus, critical brain structure for learning and memory processes. The distribution, density and size of VGluT1 and VGAT boutons in the hippocampus and somatosensory cortex was abnormal in hypothyroid pups (in both groups) and these changes correlated with behavioral changes: prepulse inhibition of the startle response amplitude was reduced (23.3% in E10, 43.0% in E21 and 79.0% in Ctr pups), indicating severe pre-attention deficit in treated pups, while the percentage of time spent in open arms increased (57.0% time spent in open arms in E21 and 81.1% in E10 pups, vs 17.1% Ctr pups, indicative of increased anxiety).
- Vasilopoulou et al. 2016: this in vivo study investigated the effects of adult onset hypothyroidism (induced by administration of 1% w/v KClO4 in their drinking water for 8 weeks in adult male Balb/cJ mice) on acetylcholinesterase (AChE) activity and on related behavioral parameters. They found that adult onset hypothyroidism (TH levels were not measured in this study) caused decrease of memory and increased fear/anxiety (i.e., 51% decrease of time spent in open arms / [times spent in open + closed arms], 47% decrease of the number of entries into the open arms of the apparatus, and 42% decrease in the total number of arm entries), and activity of both isoforms of AChE was reduced in all examined brain regions.

Uncertainties and inconsistencies:
Single NIS mutations, causing decreased thyroidal iodide uptake, may not necessarily lead to cognitive disorders. In this regard, Nicola and coworkers (Nicola et al., 2015) recently identified a new NIS mutation (V270E) in a patient (full-term girl born to healthy, non-consanguineous Jamaican parents), who resulted to be heterozygous for this NIS mutation (R124H/V270E). The presence of the mutation V270E markedly reduces iodide uptake (5.4% 24 hours after the oral administration of 100 μCi 123I− (normal range, 10–40%)) via a pronounced (but not total) impairment of the protein's plasma membrane targeting. However, the retaining of a minimal iodide uptake was enough to enable sufficient TH biosynthesis and prevent cognitive impairment.
It should be noted that the van Wijk et al. 2008 study was performed with only one dose group exposed to perchlorate during development, and the behavioural assessments were performed using a limited group size of 5-8, possibly reducing the reliability of this study. In general, chronic hypothyroidism effects on development were more pronounced than the effects of perinatal hypothyroidism, suggesting that functional alterations occurring as a consequence of hypothyroidism may be partly reversible depending on developmental stage of the deficiency.
Opposite, other in vivo studies do not support associations between perinatal perchlorate exposure and neurobehavioural effects. For example, York et al. (2004) could not observe meaningful behavioral effects in rat offspring exposed as high as 10.0 mg/kg/day, as evaluated by passive avoidance, swimming water maze, motor activity, and auditory startle. In their re-evaluation of the data (York et al. 2005), authors concluded that rat pups exposed to perchlorate both during pregnancy and after 10 days of lactation, despite showing alterations of neurohistopathological features, did not show altered development of gross motor movements. Moreover, Gilbert and Sui (2008) found that adult male offspring born from rat dams exposed to 0, 30, 300, or 1,000 ppm perchlorate in drinking water from gestational day 6 until weaning, underwent reduction of T3 (10–14% reduction) and T4 (~ 9–20% reduction) reduction on postnatal day 21 (at the highest perchlorate dose), significant reductions in baseline synaptic transmission (~ 20% increase in excitatory postsynaptic potential slope amplitude), but without changes of motor activity, spatial learning, or fear conditioning.
Taylor et al. 2004 (CATS study) identified 1050 pregnant women with hypothyroidism or hypothyroxinemia; half were in the immediate T4 treatment group, and half were in the group tested and treated after pregnancy. 487 (46.4%) mother-child pairs completed psychological testing and urinary iodine and perchlorate measurements. Therefore, the 487 women-child pairs represent approximately two-thirds of those reported in the study of T4 treatment effects on cognitive outcome. Taking this into account, the absence of a direct effect of perchlorate on maternal thyroid function (Pearce et al. 2010), suggests that developmental effects of perchlorate may not necessarily be linked to maternal thyroid hormone levels, as commented in (Brent, 2014).

Quantitative understanding:
Temporal concordance of insufficient iodide uptake (as a consequence of NIS inhibition occurring upon exposure to perchlorate or other pollutants, such as BPA and BDE-47) and decreased cognitive functions has been documented by some epidemiological studies (Taylor et al., 2014; Chen et al., 2014; Roze et al. 2009) and have demonstrated that there are critical exposure windows during gestation/development where permanent changes are triggered.
For example, different degrees of TH insufficiency have been produced in dams and pups by administering varying doses of NIS inhibitor (e.g., sodium perchlorate) (van Wijk et al., 2008) or TPO inhibitors and assessing the dose-dependency of the observed effects on a variety of measurements. In these low dose model studies, the absence of overt signs of maternal or neonatal toxicity is taken as evidence of the temporal concordance of hormone insufficiency and neurodevelopmental impairment and the specificity of the observed effects on brain development to be mediated by TH insufficiency (van Wijk et al., 2008; Gilbert and Sui, 2006; Sharlin et al., 2007; Axelstad et al., 2008; Sharlin et al., 2008; Babu et al., 2011; Gilbert, 2011; Powell et al., 2012; Gilbert et al., 2013; Bastian et al., 2014; Gilbert et al., 2014; Gilbert et al., 2016).

Taxonomic applicability:
As described in the Empirical Support section, the association between NIS inhibition and learning and memory impairment has been studied only in rodent models and in humans.
According to the evaluation of the empirical taxonomic domain of applicability (tDOA) of an adverse outcome pathway network for thyroid hormone system disruption (THSD) by Haigis et al., 2023, the level of confidence for a linkage between THSD and developmental neurotoxicity (DNT) in general was considered high for mammals and fish, and moderate for amphibians and birds. However, evidence specifically linking THSD to impaired learning and memory in nonmammalian vertebrates is generally missing. No empirical evidence linking THSD to impaired learning and memory was found for reptiles, but this taxon is considered part of the plausible tDOA based on the evaluation by Haigis et al., 2023. Scientific inference and the presence of comparable neurological structures indicate that impaired learning and memory can plausibly be measured and is plausibly linked to THSD (Hussan et al., 2022, Naumann et al., 2015, Rivera and Lock, 2008).

References:
Axelstad M, Hansen PR, Boberg J, Bonnichsen M, Nellemann C, Lund SP, Hougaard KS, U H. (2008). Developmental neurotoxicity of Propylthiouracil (PTU) in rats: relationship between transient hypothyroxinemia during development and long-lasting behavioural and functional changes. Toxicol Appl Pharmacol 232:1-13.
Babu S, Sinha RA, Mohan V, Rao G, Pal A, Pathak A, Singh M, Godbole MM (2011). Effect of hypothyroxinemia on thyroid hormone responsiveness and action during rat postnatal neocortical development. Exp Neurol. Mar;228(1):91-8.
Bastian TW, Prohaska JR, Georgieff MK, Anderson GW. (2014). Fetal and neonatal iron deficiency exacerbates mild thyroid hormone insufficiency effects on male thyroid hormone levels and brain thyroid hormone-responsive gene expression. Endocrinology 155:1157-1167.
Brent GA (2014). Perchlorate Exposure in Pregnancy and Cognitive Outcomes in Children: It's Not Your Mother's Thyroid. J Clin Endocrinol Metab. Nov; 99(11): 4066–4068.
Buras A, Battle L, Landers E, Nguyen T, Vasudevan N (2014). Thyroid hormones regulate anxiety in the male mouse. Horm Behav. Feb;65(2):88-96.
Butt CM, Wang D, Stapleton HM (2011). Halogenated phenolic contaminants inhibit the in vitro activity of the thyroid-regulating deiodinases in human liver. Toxicol Sci. Dec; 124(2):339-47.
Chen A, Yolton K, Rauch SA, Webster GM, Hornung R, Sjödin A, Dietrich KN, Lanphear BP. (2014). Prenatal polybrominated diphenyl ether exposures and neurodevelopment in U.S. children through 5 years of age: the HOME study. Environ Health Perspect. Aug;122(8):856-62.
Chevrier J, Harley KG, Bradman A, Gharbi M, Sjödin A, Eskenazi B (2010). Polybrominated diphenyl ether (PBDE) flame retardants and thyroid hormone during pregnancy. Environ Health Perspect. Oct; 118(10):1444-9.
Costa LG, Giordano G, Tagliaferri S, Caglieri A, Mutti A (2008). Polybrominated diphenyl ether (PBDE) flame retardants: environmental contamination, human body burden and potential adverse health effects. Acta Biomed. Dec;79(3):172-83.
De Groef B, Decallonne BR, Van der Geyten S, Darras VM, Bouillon R. (2006). Perchlorate versus other environmental sodium/iodide symporter inhibitors: potential thyroid-related health effects. Europ J Endocr. 155:17-25.
Dingemans MM, van den Berg M, Westerink RH (2011). Neurotoxicity of brominated flame retardants: (in)direct effects of parent and hydroxylated polybrominated diphenyl ethers on the (developing) nervous system. Environ Health Perspect. Jul; 119(7):900-7.
Dohan O, De la Vieja A, Carrasco N. (2000) Molecular study of the sodium-iodide symporter (NIS): a new field in thyroidology. Trends Endocrinol Metab. Apr;11(3):99-105.
Ferrandino G, Kaspari RR, Reyna-Neyra A, Boutagy NE, Sinusas AJ, Carrasco N (2017). An extremely high dietary iodide supply forestalls severe hypothyroidism in Na+/I- symporter (NIS) knockout mice. Sci Rep. 2017 Jul 13;7(1):5329.
Fujiwara H, Tatsumi K, Tanaka S, Kimura M, Nose O, Amino N (2000). A novel hV59E missense mutation in the sodium iodide symporter gene in a family with iodide transport defect. Thyroid 10:471–474.
Gilbert ME, Sui L. (2006). Dose-dependent reductions in spatial learning and synaptic function in the dentate gyrus of adult rats following developmental thyroid hormone insufficiency. Brain Res 1069:10-22.
Gilbert ME. (2011). Impact of low-level thyroid hormone disruption induced by propylthiouracil on brain development and function. Toxicol Sci 124:432-445.
Gilbert ME, Hedge JM, Valentin-Blasini L, Blount BC, Kannan K, Tietge J, Zoeller RT, Crofton KM, Jarrett JM, Fisher JW. (2013). An animal model of marginal iodine deficiency during development: the thyroid axis and neurodevelopmental outcome. Toxicol Sci 132:177-195.
Gilbert ME, Ramos RL, McCloskey DP, Goodman JH. (2014). Subcortical band heterotopia in rat offspring following maternal hypothyroxinaemia: structural and functional characteristics. J Neuroendocrinol 26:528-541.
Gilbert ME, Sanchez-Huerta K, Wood C. (2016). Mild Thyroid Hormone Insufficiency During Development Compromises Activity-Dependent Neuroplasticity in the Hippocampus of Adult Male Rats. Endocrinology 157:774-787.
Gilbert ME, Sui L (2008). Developmental exposure to perchlorate alters synaptic transmission in hippocampus of the adult rat. Environ Health Perspect. Jun;116(6):752-60.
Haigis A-C., Vergauwen L., LaLone C.A., Villeneuve D.L., O'Brien J.M., Knapen D. (2023). Cross-species applicability of an adverse outcome pathway network for thyroid hormone system disruption. Toxicol Sci. 195, 1-27.
Herbstman JB, Sjödin A, Apelberg BJ, Witter FR, Halden RU, Patterson DG, Panny SR, Needham LL, Goldman LR (2008). Birth delivery mode modifies the associations between prenatal polychlorinated biphenyl (PCB) and polybrominated diphenyl ether (PBDE) and neonatal thyroid hormone levels. Environ Health Perspect. Oct; 116(10):1376-82.
Hussan, M. T., Sakai, A., and Matsui, H. (2022). Glutamatergic pathways in the brains of turtles: A comparative perspective among reptiles, birds, and mammals. Front. Neuroana. 16, 937504.
Jang YJ, Park HR, Kim TH, Yang WJ, Lee JJ, Choi SY, Oh SB, Lee E, Park JH, Kim HP, Kim HS, Lee J. (2012). High dose bisphenol A impairs hippocampal neurogenesis in female mice across generations. Toxicology. Jun 14;296(1-3):73-82.
Jones PA, Pendlington RU, Earl LK, Sharma RK, Barrat MD. (1996). In vitro investigations of the direct effects of complex anions on thyroidal iodide uptake: identification of novel inhibitors. Toxicol. In Vitro. 10: 149-160.
Kosugi S, Inoue S, Matsuda A, Jhiang SM (1998). Novel, missense and loss-of-function mutations in the sodium/iodide symporter gene causing iodide transport defect in three Japanese patients. J Clin Endocrinol Metab. Sep;83(9):3373-6.
Lin SM, Chen FA, Huang YF, Hsing LL, Chen LL, Wu LS, Liu TS, Chang-Chien GP, Chen KC, Chao HR (2011). Negative associations between PBDE levels and thyroid hormones in cord blood. Int J Hyg Environ Health. Mar; 214(2):115-20.
Mahmoudi A, Ghorbel H, Feki I, Bouallagui Z, Guermazi F, Ayadi L, Sayadi S (2018). Oleuropein and hydroxytyrosol protect rats' pups against bisphenol A induced hypothyroidism. Biomed Pharmacother. Apr 27;103:1115-1126.
Marchesini GR, Meimaridou A, Haasnoot W, Meulenberg E, Albertus F, Mizuguchi M, Takeuchi M, Irth H, Murk AJ (2008). Biosensor discovery of thyroxine transport disrupting chemicals. Toxicol Appl Pharmacol. Oct 1; 232(1):150-60.
Meeker JD, Ferguson KK (2011). Relationship between urinary phthalate and bisphenol A concentrations and serum thyroid measures in U.S. adults and adolescents from the National Health and Nutrition Examination Survey (NHANES) 2007-2008. Environ Health Perspect. Oct;119(10):1396-402.
Meerts IA, van Zanden JJ, Luijks EA, van Leeuwen-Bol I, Marsh G, Jakobsson E, Bergman A, Brouwer A (2000). Potent competitive interactions of some brominated flame retardants and related compounds with human transthyretin in vitro. Toxicol Sci. Jul; 56(1):95-104.
Naumann, R. K., Ondracek, J. M., Reiter, S., Shein-Idelson, M., Tosches, M. A., Yamawaki, T. M., and Laurent, G. (2015). The reptilian brain. Curr. Biol. 25, R317–R321.
Navarro D, Alvarado M, Navarrete F, Giner M, Obregon MJ, Manzanares J, Berbel P (2015). Gestational and early postnatal hypothyroidism alters VGluT1 and VGAT bouton distribution in the neocortex and hippocampus, and behavior in rats. Front Neuroanat. Feb 17;9:9.
Nicola JP, Reyna-Neyra A, Saenger P, Rodriguez-Buritica DF, Gamez Godoy JD, Muzumdar R, Amzel LM, Carrasco N. (2015). Sodium/Iodide Symporter Mutant V270E Causes Stunted Growth but No Cognitive Deficiency. J Clin Endocrinol Metab. Oct;100(10):E1353-61.
Oerbeck B, Sundet K, Kase BF, Heyerdahl S (2003). Congenital hypothyroidism: influence of disease severity and l-thyroxine treatment on intellectual, motor, and school-associated outcomes in young adults. Pediatrics, 112, pp. 923-930.
Pearce EN, Lazarus JH, Smyth PP, et al. Perchlorate and thiocyanate exposure and thyroid function in first-trimester pregnant women. (2010). J Clin Endocrinol Metab. 95:3207–3215.
Powell MH, Nguyen HV, Gilbert M, Parekh M, Colon-Perez LM, Mareci TH, Montie E. (2012). Magnetic resonance imaging and volumetric analysis: novel tools to study the effects of thyroid hormone disruption on white matter development. Neurotoxicology 33:1322-1329.
Raymaekers SR, Darras VM (2017). Thyroid hormones and learning-associated neuroplasticity. Gen Comp Endocrinol. Jun 1;247:26-33.
Rivera, S., and Lock, B. (2008). The reptilian thyroid and parathyroid glands. Vet. Clin. North Am. Exot. Anim. Pract. 11, 163–175, viii.
Roze E, Meijer L, Bakker A, Van Braeckel KN, Sauer PJ, Bos AF. (2009). Prenatal exposure to organohalogens, including brominated flame retardants, influences motor, cognitive, and behavioral performance at school age. Environ Health Perspect. Dec;117(12):1953-8.
Sharlin DS TD, Bansal R, Gilbert ME, and Zoeller RT. (2007). The Thyroid Hormone Transporter, MCT8, Selectively Responds to Thyroid Hormone Insufficiency in the Developing Rat Brain. In: Endocrinology.
Sharlin DS, Tighe D, Gilbert ME, Zoeller RT. (2008). The balance between oligodendrocyte and astrocyte production in major white matter tracts is linearly related to serum total thyroxine. Endocrinology 149:2527-2536.
Simic N, Khan S, Rovet J (2013). Visuospatial, visuoperceptual, and visuoconstructive abilities in congenital hypothyroidism. J. Int. Neuropsychol. Soc., 19, pp. 1119-1127.
Spitzweg C, Morris JC. (2010). Genetics and phenomics of hypothyroidism and goiter due to NIS mutations. Mol Cell Endocrinol. Jun 30;322(1-2):56-63.
Stapleton HM, Eagle S, Anthopolos R, Wolkin A, Miranda ML (2011). Associations between polybrominated diphenyl ether (PBDE) flame retardants, phenolic metabolites, and thyroid hormones during pregnancy. Environ Health Perspect. Oct; 119(10):1454-9.
Szabo DT, Richardson VM, Ross DG, Diliberto JJ, Kodavanti PR, Birnbaum LS (2009). Effects of perinatal PBDE exposure on hepatic phase I, phase II, phase III, and deiodinase 1 gene expression involved in thyroid hormone metabolism in male rat pups. Toxicol Sci. 2009 Jan; 107(1):27-39.
Taylor PN, Okosieme OE, Murphy R, Hales C, Chiusano E, Maina A, Joomun M, Bestwick JP, Smyth P, Paradice R, Channon S, Braverman LE, Dayan CM, Lazarus JH, Pearce EN. (2014). Maternal perchlorate levels in women with borderline thyroid function during pregnancy and the cognitive development of their offspring: data from the Controlled Antenatal Thyroid Study.J Clin Endocrinol Metab. Nov; 99(11):4291-8.
Tonacchera M, Agretti P, de Marco G, Elisei R, Perri A, Ambrogini E, De Servi M, Ceccarelli C, Viacava P, Refetoff S, Panunzi C, Bitti ML, Vitti P, Chiovato L, Pinchera A. (2003). Congenital hypothyroidism due to a new deletion in the sodium/iodide symporter protein. Clin Endocrinol. 59: 500–506.
van Wijk N1, Rijntjes E, van de Heijning BJ. (2008). Perinatal and chronic hypothyroidism impair behavioural development in male and female rats. Exp Physiol. Nov;93(11):1199-209.
Vasilopoulou CG, Constantinou C, Giannakopoulou D, Giompres P, Margarity M. (2016). Effect of adult onset hypothyroidism on behavioral parameters and acetylcholinesterase isoforms activity in specific brain regions of male mice. Physiol Behav. Oct 1;164(Pt A):284-91.
Viguié C, Collet SH, Gayrard V, Picard-Hagen N, Puel S, Roques BB, Toutain PL, Lacroix MZ (2013). Maternal and fetal exposure to bisphenol a is associated with alterations of thyroid function in pregnant ewes and their newborn lambs. Endocrinology. Jan;154(1):521-8.
Wang C, Li Z, Han H, Luo G, Zhou B, Wang S, Wang J. (2016). Impairment of object recognition memory by maternal bisphenol A exposure is associated with inhibition of Akt and ERK/CREB/BDNF pathway in the male offspring hippocampus. Toxicology. Feb 3;341-343:56-64.
Wheeler SM, McAndrews MP, Sheard ED, Rovet J (2012). Visuospatial associative memory and hippocampal functioning in congenital hypothyroidism. J. Int. Neuropsychol. Soc., 18, pp. 49-56.
Willoughby KA, McAndrews MP, Rovet JF (2014). Effects of maternal hypothyroidism on offspring hippocampus and memory. Thyroid, 24, pp. 576-584.
Wu Y, Beland FA1, Fang JL. (2016). Effect of triclosan, triclocarban, 2,2',4,4'-tetrabromodiphenyl ether, and bisphenol A on the iodide uptake, thyroid peroxidase activity, and expression of genes involved in thyroid hormone synthesis. Toxicol In Vitro. Apr;32:310-9.
York RG, Barnett J Jr, Brown WR, Garman RH, Mattie DR, Dodd D (2004). A rat neurodevelopmental evaluation of offspring, including evaluation of adult and neonatal thyroid, from mothers treated with ammonium perchlorate in drinking water. Int J Toxicol. May-Jun;23(3):191-214.
York RG, Barnett J, Girard MF, Mattie DR, Bekkedal MV, Garman RH, Strawson JS (2005). Refining the effects observed in a developmental neurobehavioral study of ammonium perchlorate administered orally in drinking water to rats. II. Behavioral and neurodevelopment effects. Int J Toxicol. Nov-Dec;24(6):451-67.
Zhang W, Liu X, Zhang Y, Song L, Hou J, Chen B, He M, Cai P, Lii H (2014). Disrupted functional connectivity of the hippocampus in patients with hyperthyroidism: evidence from resting-state fMRI. Eur. J. Radiol., 83, pp. 1907-1913.
Zhou T, Taylor MM, DeVito MJ, Crofton KM (2002). Developmental exposure to brominated diphenyl ethers results in thyroid hormone disruption. Toxicol Sci. Mar; 66(1):105-16.
Zota AR, Park JS, Wang Y, Petreas M, Zoeller RT, Woodruff TJ (2011). Polybrominated diphenyl ethers, hydroxylated polybrominated diphenyl ethers, and measures of thyroid function in second trimester pregnant women in California. Environ Sci Technol. Sep 15; 45(18):7896-905.